# Quadrigemine A
KEGG compound C09234

Properties
Formula: C44H50N8
Exact mass: 690.4158
Mol weight: 690.92

Classification
Phytochemical compounds > Alkaloids > Alkaloids derived from tryptophan and anthranilic acid > Indole alkaloids

Cross-references
CAS: 69937-02-6
PubChem: 11425
KNApSAcK: C00001760 C00026556
NIKKAJI: J145.514A
